EC 3.6.1.16: CDP-glycerol diphosphatase (BRENDA)
Reaction: CDP-glycerol + H2O = CMP + sn-glycerol 3-phosphate
Class: Hydrolases > Acting on acid anhydrides > In phosphorus-containing anhydrides
Synonyms: CDPglycerol pyrophosphatase, cytidine diphosphoglycerol pyrophosphatase
KEGG pathways: Glycerophospholipid metabolism

Protein in Bacillus subtilis: studied in [Glaser 1965]
Natural substrates and products in Bacillus subtilis: CDPglycerol + H2O -> CMP + L-alpha-glycerophosphate (regulation of nucleotide diphosphate sugars level) [Glaser 1965]
Substrates and products in Bacillus subtilis: CDP-glycerol + H2O -> CMP + sn-glycerol 3-phosphate [Glaser 1965]; CDPglycerol + H2O -> CMP + L-alpha-glycerophosphate [Glaser 1965]
Metals and ions in Bacillus subtilis: Mg2+ (required) [Glaser 1965]
Inhibitors (-) in Bacillus subtilis: CDP [Glaser 1965]; CMP (no inhibitory effect even at high concentrations) [Glaser 1965]; CTP (competitive) [Glaser 1965]; D-ribitol-5-phosphate [Glaser 1965]; dCTP [Glaser 1965]; L-alpha-glycerophosphate [Glaser 1965]
KM in Bacillus subtilis: 1.6 mM for CDP-glycerol [Glaser 1965]
pH optimum in Bacillus subtilis: 7.5 [Glaser 1965]
pH range in Bacillus subtilis: 6-9 (30% of maximum activity at pH 6 and 9) [Glaser 1965]

Protein in Bacillus subtilis NCTC 3610: studied in [Glaser 1965]
Natural substrates and products in Bacillus subtilis NCTC 3610: CDPglycerol + H2O -> CMP + L-alpha-glycerophosphate (regulation of nucleotide diphosphate sugars level) [Glaser 1965]
Substrates and products in Bacillus subtilis NCTC 3610: CDP-glycerol + H2O -> CMP + sn-glycerol 3-phosphate [Glaser 1965]; CDPglycerol + H2O -> CMP + L-alpha-glycerophosphate [Glaser 1965]

References:
[Glaser 1965] Glaser, L. The synthesis of teichonic acid, IV. on the regulation of cytidine 5'-diphosphateglycerol concentration (1965), Biochim. Biophys. Acta, 101, 6-15.